Anthraquinones
Bos taurus, Comparative Toxicogenomics Database, MeSH D000880

Effects on cell and tissue processes:
- Anthraquinones analog results in increased DNA binding, in Thymus Gland (PMID 25834985)
